MET activates RAS signaling

Organism: Homo sapiens
Source: Reactome R-HSA-8851805

Activated MET receptor recruits the RAS guanyl nucleotide exchange factor (GEF) SOS1 indirectly, either through the GRB2 adapter (Ponzetto et al. 1994, Fournier et al. 1996, Shen and Novak 1997, Besser et al. 1997), GAB1 (Weidner et al. 1996) or SHC1 and GRB2 (Pelicci et al. 1995), or RANBP9 (Wang et al. 2002, Wang et al. 2004). Association of SOS1 with the activated MET receptor complex leads to exchange of GDP to GTP on RAS and activation of RAS signaling (Pelicci et al. 1995, Besser et al. 1997, Shen and Novak 1997, Wang et al. 2004).
PTPN11 (SHP2) may contribute to activation of RAS signaling downstream of MET (Schaeper et al. 2000, Furcht et al. 2014).
Sustained activation of MAPK1 (ERK2) and MAPK3 (ERK1) downstream of MET-activated RAS may require MET endocytosis and signaling from endosomes (Peschard et al. 2001, Hammond et al. 2001, Petrelli et al. 2002, Kermorgant and Parker 2008).
Binding of MET to MUC20 or RANBP10 interferes with RAS activation (Higuchi et al. 2004, Wang et al. 2004).
Evidence (PubMed): 8906793, 18779368, 8703035, 9070211, 9038378, 24951116, 14684163, 15314156, 11420688, 7513258, 11894096, 10871282, 12147692, 11741535

Part of: Signaling by MET

Steps, following the curated links (steps without a link are placed after those that make their inputs):

Step 1. MET binds SHC1-2
Equation: HGF:p-4Y-MET dimer [plasma membrane] + SHC1-2 [cytosol] -> HGF:p-4Y-MET dimer:SHC1-2 [plasma membrane]
Phosphorylated tyrosine residues Y1349 and Y1356 in the cytoplasmic tail of MET create docking sites for the SH2 domain of SHC1 splicing isoform 2 (SHC1-2) (Pelicci et al. 1995).
Where:
  HGF:p-4Y-MET dimer = complex of 2 HGF dimer:p-4Y-MET
  HGF dimer:p-4Y-MET = complex of p-4Y-MET {O4'-phospho-L-tyrosine at 1234, O4'-phospho-L-tyrosine at 1235, O4'-phospho-L-tyrosine at 1349, O4'-phospho-L-tyrosine at 1356}, HGF dimer
  HGF dimer = complex of HGF(495-728), HGF(32-494)
  HGF:p-4Y-MET dimer:SHC1-2 = complex of HGF:p-4Y-MET dimer, SHC1-2
Evidence (PubMed): 7731718
Follows, from another pathway: MET dimers autophosphorylate (in MET Receptor Activation)
Followed by: step 2

Step 2. MET phosphorylates SHC1-2
Equation: HGF:p-4Y-MET dimer:SHC1-2 [plasma membrane] + ATP [cytosol] -> ADP [cytosol] + HGF:p-4Y-MET dimer:p-Y317-SHC1-2 [plasma membrane]
Catalysed by: HGF:p-4Y-MET dimer:SHC1-2 [plasma membrane], protein tyrosine kinase activity (active unit: HGF:p-4Y-MET dimer) (EC 2.7.10.2)
Activated MET receptor phosphorylates the splicing isoform 2 of the adapter protein SHC1 (SHC1-2) on tyrosine residue Y317 (Pelicci et al. 1995).
Where:
  HGF:p-4Y-MET dimer:p-Y317-SHC1-2 = complex of p-Y317-SHC1-2, HGF:p-4Y-MET dimer
  p-Y317-SHC1-2: with O4'-phospho-L-tyrosine at 317
Evidence (PubMed): 7731718
Followed by: step 3

Step 3. SHC1-2 bound to MET recruits GRB2:SOS1
Equation: GRB2-1:SOS1 [cytosol] + HGF:p-4Y-MET dimer:p-Y317-SHC1-2 [plasma membrane] -> HGF:p-4Y-MET dimer:p-Y317-SHC1-2:GRB2:SOS1 [plasma membrane]
SHC1 splicing isoform 2 (SHC1-2) phosphorylated by MET on tyrosine residue Y317 recruits the GRB2:SOS1 complex to the activated MET receptor (Pelicci et al. 1995).
Where:
  GRB2-1:SOS1 = complex of GRB2-1, SOS1
  HGF:p-4Y-MET dimer:p-Y317-SHC1-2:GRB2:SOS1 = complex of GRB2-1:SOS1, HGF:p-4Y-MET dimer:p-Y317-SHC1-2
Evidence (PubMed): 7731718
Followed by: step 4

Step 4. RAS guanyl nucleotide exchange by SOS1 bound to GRB2, SCH1-2 and MET
Equation: p21 RAS:GDP [plasma membrane] + GTP [cytosol] -> GDP [cytosol] + p21 RAS:GTP [plasma membrane]
Catalysed by: HGF:p-4Y-MET dimer:p-Y317-SHC1-2:GRB2:SOS1 [plasma membrane], guanyl-nucleotide exchange factor activity (active unit: SOS1)
SOS1, recruited to activated MET receptor via interaction of GRB2 with phosphorylated SHC1-2, catalyzes guanyl nucleotide exchange on RAS from GDP to GTP, resulting in RAS activation (Pelicci et al. 1995).
Where:
  p21 RAS:GDP = complex of GDP, mature p21 RAS
  mature p21 RAS = any of S-Farn-Me-PalmS KRAS4A, S-Farn-Me PalmS NRAS, S-Farn-Me-2xPalmS HRAS, S-Farn-Me KRAS4B
  S-Farn-Me-PalmS KRAS4A: with S-farnesyl-L-cysteine methyl ester at 186, S-palmitoyl-L-cysteine at 180
  S-Farn-Me PalmS NRAS: with S-farnesyl-L-cysteine methyl ester at 186, S-palmitoyl-L-cysteine at 181
  S-Farn-Me-2xPalmS HRAS: with S-farnesyl-L-cysteine methyl ester at 186, S-palmitoyl-L-cysteine at 181, S-palmitoyl-L-cysteine at 184
  S-Farn-Me KRAS4B: with S-farnesyl-L-cysteine methyl ester at 185
  p21 RAS:GTP = complex of GTP, mature p21 RAS
Evidence (PubMed): 7731718
Leads on, in another pathway, to: RAS GEFs promote RAS nucleotide exchange (in RAF/MAP kinase cascade)

Step 5. MET binds RANBP10
Equation: RANBP10 [cytosol] + HGF:p-4Y-MET dimer [plasma membrane] -> HGF:p-4Y-MET dimer:RANBP10 [plasma membrane]
The sprouty (SPRY) domain of RANBP10 binds the tyrosine kinase domain of MET. RANBP10 binding inhibits binding of RANBP9 to MET and, as RANBP10 does not interact with SOS1, RANBP10 binding interferes with RAS activation (Wang et al. 2004).
Where:
  HGF:p-4Y-MET dimer:RANBP10 = complex of RANBP10, HGF:p-4Y-MET dimer
Evidence (PubMed): 14684163
Follows, from another pathway: MET dimers autophosphorylate (in MET Receptor Activation)

Step 6. Activated MET binds RANBP9 and SOS1
Equation: HGF:p-4Y-MET dimer [plasma membrane] + RANBP9 [cytosol] + SOS1 [cytosol] -> HGF:p-4Y-MET dimer:RANBP9:SOS1 [plasma membrane]
Negative regulators: HGF:p-4Y-MET dimer:RANBP10 [plasma membrane] (active unit: RANBP10)
RANBP9 binds to activated MET receptor and recruits RAS guanyl nucleotide exchange factor SOS1. RANBP9 can associate with unphosphorylated MET, but has a higher affinity for the activated receptor. The interaction involves the sprouty (SPRY) domain of RANBP9 and the tyrosine kinase domain of MET (Wang et al. 2002). RANBP9 competes with RANBP10 for MET binding. RANBP10 does not interact with SOS1, and RANBP10 binding inhibits activation of RAS downstream of MET (Wang et al. 2004).
Where:
  HGF:p-4Y-MET dimer:RANBP9:SOS1 = complex of HGF:p-4Y-MET dimer, RANBP9, SOS1
Evidence (PubMed): 12147692, 14684163
Follows, from another pathway: MET dimers autophosphorylate (in MET Receptor Activation)
Followed by: step 7

Step 7. RAS guanyl nucleotide exchange by SOS1 associated with RANBP9 and MET
Equation: p21 RAS:GDP [plasma membrane] + GTP [cytosol] -> GDP [cytosol] + p21 RAS:GTP [plasma membrane]
Catalysed by: HGF:p-4Y-MET dimer:RANBP9:SOS1 [plasma membrane], guanyl-nucleotide exchange factor activity
RAS guanyl nucleotide exchange factor SOS1 recruited to MET receptor through association with RANBP9 catalyzes guanyl nucleotide exchange on RAS from GDP to GTP, resulting in RAS activation (Wang et al. 2002).
Evidence (PubMed): 12147692
Leads on, in another pathway, to: RAS GEFs promote RAS nucleotide exchange (in RAF/MAP kinase cascade)

Step 8. MUC20 binds MET and inhibits GRB2 binding
Equation: MUC20 + HGF:p-4Y-MET dimer -> HGF:p-4Y MET dimer:MUC20
Compartment: plasma membrane
MUC20 (mucin 20) binds to both unphosphorylated and phosphorylated MET. MUC20 does not interfere with MET ligand-binding, dimerization and autophosphorylation, but association of MUC20 with activated MET specifically interferes with GRB2-1 recruitment to MET and the consequent RAS signaling activation. MUC20 oligomerization may facilitate binding to MET (Higuchi et al. 2004).
Where:
  HGF:p-4Y MET dimer:MUC20 = complex of MUC20, HGF:p-4Y-MET dimer
Evidence (PubMed): 15314156
Follows, from another pathway: MET dimers autophosphorylate (in MET Receptor Activation)

Step 9. Activated MET recruits GRB2-1:SOS1
Equation: GRB2-1:SOS1 [cytosol] + HGF:p-4Y-MET dimer [plasma membrane] -> HGF:p-4Y-MET dimer:GRB2-1:SOS1 [plasma membrane]
Negative regulators: HGF:p-4Y MET dimer:MUC20 [plasma membrane] (active unit: MUC20)
Phosphorylated tyrosine residue Y1356 of MET receptor creates a docking site for the SH2 domain of GRB2 splicing isoform 1 (GRB2-1) (Ponzetto et al. 1994, Weidner et al. 1995). Asparagine residue N1358 of MET is important for GRB2-1 binding (Fournier et al. 1996). GRB2-1 and SOS1, which form a complex, are both important for RAS activation downstream of MET (Shen and Novak 1997, Besser et al. 1997).
MUC20 negatively regulates binding of GRB2-1 to MET (Higuchi et al. 2004).
Where:
  HGF:p-4Y-MET dimer:GRB2-1:SOS1 = complex of GRB2-1:SOS1, HGF:p-4Y-MET dimer
Evidence (PubMed): 7513258, 8703035, 9070211, 9038378, 7708691
Follows, from another pathway: MET dimers autophosphorylate (in MET Receptor Activation)
Followed by: step 10

Step 10. RAS guanyl nucleotide exchange by MET-bound GRB2:SOS1
Equation: p21 RAS:GDP [plasma membrane] + GTP [cytosol] -> GDP [cytosol] + p21 RAS:GTP [plasma membrane]
Catalysed by: HGF:p-4Y-MET dimer:GRB2-1:SOS1 [plasma membrane], guanyl-nucleotide exchange factor activity (active unit: GRB2-1:SOS1)
GRB2-1 is an adaptor protein for the RAS guanyl nucleotide exchange factor SOS1. GRB2-1, through association with activated receptor tyrosine kinases, such as MET, mediates recruitment of SOS1 to the plasma membrane. At the plasma membrane, SOS1 catalyzes guanyl nucleotide exchange on RAS proteins from GDP to GTP, resulting in RAS activation downstream of MET (Shen and Novak 1997, Besser et al. 1997).
Evidence (PubMed): 9070211, 9038378
Leads on, in another pathway, to: RAS GEFs promote RAS nucleotide exchange (in RAF/MAP kinase cascade)

Genes (11): GRB2, HGF, HRAS, KRAS, MET, MUC20, NRAS, RANBP10, RANBP9, SHC1, SOS1